Sf3a3: innate immunity interactions
Curated in InnateDB. Organism: Mus musculus.

- Stat4 interacts with Sf3a3 (transcriptional regulation; Sf3a3 dna). chromatin immunoprecipitation array, CD4-positive helper T cell, PMID 19710469